# Cobalamin regulon

Organism: Shewanella woodyi ATCC 51908
Source: RegPrecise 3
Regulator type: RNA regulatory element
Size: 8 genes in 2 operons
Method: comparative genomics reconstruction; positions are relative to the first gene's start codon

Regulated operons:
Operon btuB
  Element: CCTAAGGCTTTATTA... at -331 (score 57.4)
  btuB (Swoo_3735): Outer membrane vitamin B12 receptor BtuB
Operon btuD-btuC-cobT-cobS-cobU-cbiP-btuR
  Element: AGGCAGATCCGCAAA... at -401 (score 44.1)
  btuD (Swoo_4086): Vitamin B12 ABC transporter, ATPase component BtuD
  btuC (Swoo_4085): Vitamin B12 ABC transporter, permease component BtuC
  cobT (Swoo_4084): Nicotinate-nucleotide--dimethylbenzimidazole phosphoribosyltransferase (EC 2.4.2.21)
  cobS (Swoo_4083): Cobalamin synthase
  cobU (Swoo_4082): Adenosylcobinamide-phosphate guanylyltransferase (EC 2.7.7.62)
  cbiP (Swoo_4081): Cobyric acid synthase
  btuR (Swoo_4080): Cob(I)alamin adenosyltransferase (EC 2.5.1.17)

Biological process: Cobalamin biosynthesis
Effector: Adenosylcobalamin
Regulator family: RF00174
Regulog: Cobalamin - Shewanellaceae
